Clinical decision pathway
Deep learning model based on automated CT image segmentation for predicting the optimal radiotherapy protocol in limited-stage small cell lung cancer patients: a multicenter study. Junfeng Zhao, et al. Transl Lung Cancer Res. 2026 Apr 26;15(4). PMC13186653, F5

Clinical decision pathway. The DL model based on ResNet18 established in this study classifies patients as suitable for hyperfractionated radiotherapy or conventional fractionated radiotherapy. For patients identified by the model with a score >0.5, the study considers that this group exhibits higher aggressiveness and is therefore more suitable for hyperfractionated radiotherapy regimens. For patients identified by the model as having a score ≤0.5, the study considers that this group exhibits relatively lower aggressiveness, with no significant difference between the two treatment regimens. However, conventional radiotherapy demonstrates a lower incidence of acute adverse events. BID, twice daily; DL, deep learning; QD, once daily
